putrescine degradation III
Source: HumanCyc, through Pathway Commons. Organism: Homo sapiens.
Genes (10): ALDH1B1, ALDH2, ALDH3A1, ALDH3A2, ALDH3B1, ALDH3B2, MAOA, MAOB, SAT1, SAT2
Small molecules (10): 1,4-butanediammonium; 4-acetamidobutanal; 4-acetamidobutanoate; N-acetylputrescinium; acetate; acetyl-CoA(4-); ammonium; coenzyme A(4-); gamma-aminobutyric acid zwitterion; hydrogen peroxide
These relations were computed from reaction records, so a cited paper may support only one of the underlying steps.

Binary relations derived from the pathway's reactions:
Each of ALDH1B1, ALDH3A1, ALDH3B1, ALDH3B2 catalyses a step that precedes the step catalysed by SAT1 [PMID 7873553]; SAT2.
MAOA catalyses a step that precedes the step catalysed by ALDH1B1 [PMID 4156831]; ALDH2 [PMID 3526948, 4156831, 8605195, 10631996, 11134050, 11812236]; ALDH3A1, ALDH3B1, ALDH3B2 [PMID 2071588, 3753983, 4156831, 6422947, 8255365, 8920635 and 9 more]; ALDH3A2 [PMID 3996536, 4156831, 8920635, 9653080, 9884322, 9924972 and 5 more].
MAOB catalyses a step that precedes the step catalysed by ALDH1B1 [PMID 4156831]; ALDH2 [PMID 4156831, 8605195, 10631996, 11134050]; ALDH3A1, ALDH3B2 [PMID 2071588, 3753983, 4156831, 6422947, 8255365, 8920635 and 9 more]; ALDH3A2 [PMID 3996536, 4156831, 8920635, 9653080, 9884322, 9924972 and 5 more]; ALDH3B1 [PMID 2071588, 3753983, 4156831, 6422947, 8255365, 8920635 and 10 more].
SAT1 catalyses a step that precedes the step catalysed by ALDH1B1 [PMID 7873553]; ALDH3A1, ALDH3B1, ALDH3B2 [PMID 6884990, 7873553, 12803540, 12810727]; MAOA, MAOB [PMID 4156831, 12803540].
SAT2 catalyses a step that precedes the step catalysed by ALDH1B1; ALDH3A1, ALDH3B1, ALDH3B2 [PMID 6884990, 12803540, 12810727]; MAOA, MAOB [PMID 4156831, 12803540].
1,4-butanediammonium is consumed under control of SAT1, SAT2 [PMID 12803540].
acetyl-CoA(4-) is consumed under control of SAT1 [PMID 1985966, 7873553, 8360194, 12803540, 15784477]; SAT2 [PMID 12803540].
N-acetylputrescinium is consumed under control of MAOA, MAOB [PMID 4156831].
4-acetamidobutanal is consumed under control of ALDH1B1, ALDH3A1, ALDH3A2, ALDH3B1, ALDH3B2; ALDH2 [PMID 10631996].
4-acetamidobutanoate is used to produce acetate, gamma-aminobutyric acid zwitterion.
1,4-butanediammonium is used to produce N-acetylputrescinium, coenzyme A(4-) [PMID 12803540].
acetyl-CoA(4-) is used to produce coenzyme A(4-) [PMID 34392, 676035, 1121274, 1127438, 1339386, 1358203 and 233 more]; N-acetylputrescinium [PMID 12803540].
N-acetylputrescinium is used to produce 4-acetamidobutanal, ammonium, hydrogen peroxide [PMID 4156831].
4-acetamidobutanal is used to produce 4-acetamidobutanoate.
Each of ALDH1B1, ALDH3A1, ALDH3A2, ALDH3B1, ALDH3B2 controls production of 4-acetamidobutanoate.
ALDH2 controls production of 4-acetamidobutanoate [PMID 10631996].
MAOA controls production of hydrogen peroxide [PMID 2764901, 3996536, 4156831, 4398930, 6408492, 8211186 and 12 more]; ammonium [PMID 2764901, 3996536, 4156831, 6408492, 8255365, 8920635 and 9 more]; 4-acetamidobutanal [PMID 4156831].
MAOB controls production of hydrogen peroxide [PMID 3996536, 4016087, 4156831, 6788990, 8255365, 8920635 and 9 more]; ammonium [PMID 3996536, 4156831, 8255365, 8920635, 9653080, 9924972 and 7 more]; 4-acetamidobutanal [PMID 4156831].
SAT1 controls production of coenzyme A(4-) [PMID 1985966, 7873553, 8360194, 12803540, 15784477]; N-acetylputrescinium [PMID 12803540].
SAT2 controls production of N-acetylputrescinium, coenzyme A(4-) [PMID 12803540].
1,4-butanediammonium reacts with acetyl-CoA(4-) [PMID 12803540].